AfCHIL, a Type IV Chalcone Isomerase, Enhances the Biosynthesis of Naringenin in Metabolic Engineering
AfCHIL, a Type IV Chalcone Isomerase, Enhances the Biosynthesis of Naringenin in Metabolic Engineering. Huanhuan Xu, et al. Front Plant Sci. 2022;13:891066. PMC9158529, F1

Naringenin and flavonoids pathway in plants. Red brackets represent the naringenin synthesis pathway starting from p-coumaric acid, and black brackets generally represent flavonoid synthesis pathways in plants.
